Organism: Schizosaccharomyces pombe
Source: Gene Ontology annotations (PomBase)

Targets (1):
- cdc11 (SPCC1739.11c), SIN component scaffold protein cdc11: target of protein serine/threonine phosphatase activity, experiment, PMID 22119525

Protein: ppa3
Regulator gene: SPAC22H10.04, protein phosphatase type 2A
